Pathway: LPS lipid A biosynthesis
Organism: Listeria monocytogenes serotype 4a (strain HCC23)

Class: Bacterial outer membrane biogenesis

Member: Bifunctional protein GlmU, gene glmU (LMHCC_2445), UniProt B8DGM7, EC 2.7.7.23, 2.3.1.157
  alpha-D-glucosamine 1-phosphate + acetyl-CoA = N-acetyl-alpha-D-glucosamine 1-phosphate + CoA + H(+) [RHEA:13725]
  N-acetyl-alpha-D-glucosamine 1-phosphate + UTP + H(+) = UDP-N-acetyl-alpha-D-glucosamine + diphosphate [RHEA:13509]
  Cofactors: Mg(2+)
  Location: Cytoplasm
  Function: Catalyzes the last two sequential reactions in the de novo biosynthetic pathway for UDP-N-acetylglucosamine (UDP-GlcNAc). The C-terminal domain catalyzes the transfer of acetyl group from acetyl coenzyme A to glucosamine-1-phosphate (GlcN-1-P) to produce N-acetylglucosamine-1-phosphate (GlcNAc-1-P), which is converted into UDP-GlcNAc by the transfer of uridine 5-monophosphate (from uridine 5-triphosphate), a reaction catalyzed by the N-terminal domain.
  Evidence for the pathway: by sequence model
